MNXR195512: NADH dehydrogenase (menaquinone-8 & 2 protons)

Reaction: 2 PMF (MNXM01) [side 1] + NADH (MNXM10) [side 1] + MK-8 (MNXM1370053) [side 1] + H(+) (MNXM1) [side 1] = 2 PMF (MNXM01) [side 2] + Menaquinol 8 (MNXM1368769) [side 1] + NAD(+) (MNXM8) [side 1]
Mass and charge balanced. Transport between compartments.
Compounds:
- PMF (MNXM01; mnx:PMF), H, charge 1, SMILES [H+]
- NADH (MNXM10; chebi:57945), C21H27N7O14P2, charge -2, SMILES NC(=O)C1=CN([C@@H]2O[C@H](COP(=O)([O-])OP(=O)([O-])OC[C@H]3O[C@@H](N4C=NC5=C4N=CN=C5N)[C@H](O)[C@@H]3O)[C@@H](O)[C@H]2O)C=CC1
- MK-8 (MNXM1370053; chebi:205208), C51H72O2, charge 0, SMILES CC(C)=CCCC(C)=CCCC(C)=CCCC(C)=CCCC(C)=CCCC(C)=CCCC(C)=CCCC(C)=CCC1=C(C)C(=O)C2=C(C=CC=C2)C1=O
- H(+) (MNXM1; mnx:PROTON), H, charge 1, SMILES [H+]
- Menaquinol 8 (MNXM1368769; biggM:mql8), C51H74O2, charge 0, SMILES CC(C)=CCCC(C)=CCCC(C)=CCCC(C)=CCCC(C)=CCCC(C)=CCCC(C)=CCCC(C)=CCC1=C(O)C2=C(C=CC=C2)C(O)=C1C
- NAD(+) (MNXM8; chebi:57540), C21H26N7O14P2, charge -1, SMILES NC(=O)C1=CC=C[N+]([C@@H]2O[C@H](COP(=O)([O-])OP(=O)([O-])OC[C@H]3O[C@@H](N4C=NC5=C4N=CN=C5N)[C@H](O)[C@@H]3O)[C@@H](O)[C@H]2O)=C1
EC numbers: 1.6.5.3 (Transferred entry: 7.1.1.2)

The same reaction in each source database:
- BiGG NADH7 (NADH dehydrogenase (menaquinone-8 & 2 protons)): Menaquinol 8 [cytosol] + Nicotinamide adenine dinucleotide [cytosol] + 2 H+ [extracellular] = 3 H+ [cytosol] + Menaquinone 8 [cytosol] + Nicotinamide adenine dinucleotide - reduced [cytosol]
